MNXR141472: serine-type D-Ala-D-Ala carboxypeptidase

Reaction: N-benzoylglycine (MNXM1577) + thioglycolate (MNXM3370) = Carboxymethylbenzoylaminothioacetate (MNXM167393) + H2O (WATER)
Not balanced or not checked.
EC numbers: 3.4.16.4 (serine-type D-Ala-D-Ala carboxypeptidase)

The same reaction in each source database:
- SABIO-RK 11345: H2O + Carboxymethylbenzoylaminothioacetate = Hippurate + Thioglycolate
